UMP biosynthesis via salvage pathway in Pediococcus pentosaceus (strain ATCC 25745 / CCUG 21536 / LMG 10740 / 183-1w)

Class: Pyrimidine metabolism

Sub-pathway: UMP from uracil
Step 1 of 1: Uracil phosphoribosyltransferase, gene upp (PEPE_1326), UniProt Q03EK5, EC 2.4.2.9
  UMP + diphosphate = 5-phospho-alpha-D-ribose 1-diphosphate + uracil [RHEA:13017]
  Cofactors: Mg(2+)
  Regulation: Allosterically activated by GTP.
  Evidence for the pathway: by sequence model
